Betaine
Sus scrofa, Comparative Toxicogenomics Database, MeSH D001622

Interactions in context:
- Betaine inhibits the reaction [Glyphosate results in increased expression of ATF4 mRNA] (PMID 36584959)
- Betaine inhibits the reaction [Glyphosate results in increased expression of ATF4 protein] (PMID 36584959)
- Betaine inhibits the reaction [Glyphosate results in increased expression of ATF6 mRNA] (PMID 36584959)
- [Betaine co-treated with Glyphosate] results in increased expression of BAX mRNA (PMID 36584959)
- Betaine inhibits the reaction [Glyphosate results in increased expression of CASP3 mRNA] (PMID 36584959)
- Betaine inhibits the reaction [Glyphosate results in increased expression of CASP9 mRNA] (PMID 36584959)
- [Betaine co-treated with Folic Acid co-treated with Choline co-treated with Vitamin B 12] promotes the reaction [bisphenol A results in decreased expression of CAT protein] (PMID 29129240)
- [Betaine co-treated with Folic Acid co-treated with Choline co-treated with Vitamin B 12] results in increased expression of CAT mRNA (PMID 29129240)
- [Betaine co-treated with Folic Acid co-treated with Choline co-treated with Vitamin B 12] results in increased expression of CAT protein (PMID 29129240)
- Betaine inhibits the reaction [Glyphosate results in increased expression of CAT mRNA] (PMID 36584959)
- Betaine inhibits the reaction [Glyphosate results in decreased expression of CLDN1 mRNA] (PMID 36584959)
- Betaine inhibits the reaction [Glyphosate results in decreased expression of CLDN1 protein] (PMID 36584959)
- Betaine inhibits the reaction [Glyphosate results in increased expression of DDIT3 mRNA] (PMID 36584959)
- [Betaine co-treated with Choline co-treated with Vitamin B 12 co-treated with Folic Acid] results in increased expression of DNMT1 mRNA (PMID 28445388)
- [Betaine co-treated with Choline co-treated with Vitamin B 12 co-treated with Folic Acid] inhibits the reaction [bisphenol A results in decreased expression of DNMT3A mRNA] (PMID 28445388)
- [Betaine co-treated with Choline co-treated with Vitamin B 12 co-treated with Folic Acid] results in increased expression of DNMT3A mRNA (PMID 28445388)
- Betaine inhibits the reaction [Glyphosate results in increased expression of EIF2AK3 mRNA] (PMID 36584959)
- Betaine inhibits the reaction [Glyphosate results in increased expression of EIF2AK3 protein] (PMID 36584959)
- Betaine inhibits the reaction [Glyphosate results in increased expression of EIF2S1 mRNA] (PMID 36584959)
- Betaine inhibits the reaction [Glyphosate results in increased expression of EIF2S1 protein] (PMID 36584959)
- Betaine inhibits the reaction [Glyphosate results in increased expression of ERN1 mRNA] (PMID 36584959)
- [Betaine co-treated with Folic Acid co-treated with Choline co-treated with Vitamin B 12] results in increased expression of GPX1 mRNA (PMID 29129240)
- [bisphenol A co-treated with [Betaine co-treated with Folic Acid co-treated with Choline co-treated with Vitamin B 12]] results in increased expression of GPX1 mRNA (PMID 29129240)
- [Betaine co-treated with Glyphosate] results in increased expression of GPX2 mRNA (PMID 36584959)
- [Betaine co-treated with Choline co-treated with Folic Acid co-treated with bisphenol A] results in increased methylation of GYS1 promoter (PMID 29065941)
- [Betaine co-treated with Choline co-treated with Folic Acid] results in decreased expression of GYS1 mRNA (PMID 29065941)
- [Betaine co-treated with Choline co-treated with Folic Acid] results in increased methylation of GYS1 promoter (PMID 29065941)
- Betaine inhibits the reaction [Glyphosate results in increased expression of HSP90B1 mRNA] (PMID 36584959)
- Betaine inhibits the reaction [Glyphosate results in increased expression of HSP90B1 protein] (PMID 36584959)
- [bisphenol A co-treated with Choline co-treated with Folic Acid co-treated with Betaine] results in decreased methylation of LDHA promoter (PMID 29065941)
- Betaine inhibits the reaction [Glyphosate results in increased expression of MFN1 mRNA] (PMID 36584959)
- [Betaine co-treated with Choline co-treated with Vitamin B 12 co-treated with Folic Acid] results in increased expression of MTHFR mRNA (PMID 28445388)
- Betaine inhibits the reaction [Glyphosate results in increased expression of NFE2L2 mRNA] (PMID 36584959)
- Betaine inhibits the reaction [Glyphosate results in increased expression of NQO1 mRNA] (PMID 36584959)
- Betaine inhibits the reaction [Glyphosate results in increased expression of PCNA mRNA] (PMID 36584959)
- Betaine inhibits the reaction [Glyphosate results in increased expression of PCNA protein] (PMID 36584959)
- Betaine inhibits the reaction [Glyphosate results in increased expression of SDHA mRNA] (PMID 36584959)
- [Betaine co-treated with Choline co-treated with Vitamin B 12 co-treated with Folic Acid] results in increased expression of SI mRNA (PMID 28445388)
- [Betaine co-treated with Choline co-treated with Vitamin B 12 co-treated with Folic Acid] inhibits the reaction [bisphenol A results in decreased expression of SLC15A1 mRNA] (PMID 28445388)
- [Betaine co-treated with Choline co-treated with Vitamin B 12 co-treated with Folic Acid] inhibits the reaction [bisphenol A results in decreased methylation of SLC15A1 promoter] (PMID 28445388)
- [Betaine co-treated with Choline co-treated with Vitamin B 12 co-treated with Folic Acid] results in increased expression of SLC15A1 mRNA (PMID 28445388)
- [Betaine co-treated with Choline co-treated with Vitamin B 12 co-treated with Folic Acid co-treated with bisphenol A] results in increased expression of SLC5A1 mRNA (PMID 28445388)
- [Betaine co-treated with Choline co-treated with Vitamin B 12 co-treated with Folic Acid] results in increased expression of SLC5A1 mRNA (PMID 28445388)
- [Betaine co-treated with Folic Acid co-treated with Choline co-treated with Vitamin B 12] results in increased expression of SOD1 mRNA (PMID 29129240)
- Betaine inhibits the reaction [Glyphosate results in increased expression of SOD2 mRNA] (PMID 36584959)
- [Betaine co-treated with Glyphosate] results in decreased expression of UQCRB mRNA (PMID 36584959)
- Betaine inhibits the reaction [Glyphosate results in increased expression of XBP1 mRNA] (PMID 36584959)

Effects on cell and tissue processes:
- [Betaine co-treated with Folic Acid co-treated with Choline co-treated with Vitamin B 12] results in increased cell redox homeostasis, in Liver (PMID 29129240)
- [[Betaine co-treated with Folic Acid co-treated with Choline co-treated with Vitamin B 12] results in increased cell redox homeostasis] which results in increased abundance of Antioxidants, in Liver (PMID 29129240)
- [bisphenol A co-treated with [Betaine co-treated with Folic Acid co-treated with Choline co-treated with Vitamin B 12]] results in increased cell redox homeostasis, in Fetal Blood (PMID 29129240)
- [[bisphenol A co-treated with [Betaine co-treated with Folic Acid co-treated with Choline co-treated with Vitamin B 12]] results in increased cell redox homeostasis] which results in increased abundance of Antioxidants, in Fetal Blood (PMID 29129240)
- Betaine inhibits the reaction [[Glyphosate results in increased detection of oxidative stress] which results in increased abundance of Malondialdehyde], in Jejunum (PMID 36584959)
- [bisphenol A co-treated with [Betaine co-treated with Folic Acid co-treated with Choline co-treated with Vitamin B 12]] results in increased glutathione metabolic process, in Chorioallantoic Membrane (PMID 29129240)
- [[bisphenol A co-treated with [Betaine co-treated with Folic Acid co-treated with Choline co-treated with Vitamin B 12]] results in increased glutathione metabolic process] which results in increased abundance of Glutathione Disulfide, in Chorioallantoic Membrane (PMID 29129240)
- [Betaine co-treated with Choline co-treated with Folic Acid] results in decreased glycogen biosynthetic process, in Superficial Back Muscles (PMID 29065941)
- [Betaine co-treated with Folic Acid co-treated with Choline co-treated with Vitamin B 12] affects homocysteine metabolic process, in Blood (PMID 29129240)
- [[Betaine co-treated with Folic Acid co-treated with Choline co-treated with Vitamin B 12] affects homocysteine metabolic process] which results in decreased abundance of Homocysteine, in Blood (PMID 29129240)
- [Betaine co-treated with Choline co-treated with Vitamin B 12 co-treated with Folic Acid] inhibits the reaction [bisphenol A affects intestinal epithelial cell development], in Intestines, Jejunum (PMID 28445388)
- [Betaine co-treated with Choline co-treated with Folic Acid] inhibits the reaction [bisphenol A results in increased lactate biosynthetic process], in Superficial Back Muscles (PMID 29065941)
- [Betaine co-treated with Folic Acid co-treated with Choline co-treated with Vitamin B 12] inhibits the reaction [bisphenol A results in increased lipid oxidation], in Blood (PMID 29129240)
- [Betaine co-treated with Folic Acid co-treated with Choline co-treated with Vitamin B 12] inhibits the reaction [bisphenol A results in increased lipid oxidation], in Liver (PMID 29129240)
- [Betaine co-treated with Folic Acid co-treated with Choline co-treated with Vitamin B 12] inhibits the reaction [[bisphenol A results in increased lipid oxidation] which results in increased abundance of Malondialdehyde], in Blood (PMID 29129240)
- [Betaine co-treated with Folic Acid co-treated with Choline co-treated with Vitamin B 12] inhibits the reaction [[bisphenol A results in increased lipid oxidation] which results in increased abundance of Malondialdehyde], in Liver (PMID 29129240)
- [Bungarotoxins affects metabolic process] which results in decreased abundance of Betaine, in Serum (PMID 34343594)
- [Betaine co-treated with Folic Acid co-treated with Choline co-treated with Vitamin B 12] inhibits the reaction [bisphenol A results in increased negative regulation of superoxide dismutase activity], in Fetal Blood (PMID 29129240)
- [Betaine co-treated with Folic Acid co-treated with Choline co-treated with Vitamin B 12] results in increased positive regulation of glutathione peroxidase activity, in Blood (PMID 29129240)
- [Betaine co-treated with Folic Acid co-treated with Choline co-treated with Vitamin B 12] results in increased positive regulation of glutathione peroxidase activity, in Liver (PMID 29129240)
- [Betaine co-treated with Folic Acid co-treated with Choline co-treated with Vitamin B 12] results in increased positive regulation of glutathione peroxidase activity, in Chorioallantoic Membrane (PMID 29129240)
- bisphenol A inhibits the reaction [[Betaine co-treated with Folic Acid co-treated with Choline co-treated with Vitamin B 12] results in increased positive regulation of glutathione peroxidase activity], in Blood (PMID 29129240)
- [Betaine co-treated with Folic Acid co-treated with Choline co-treated with Vitamin B 12] results in increased positive regulation of nitric-oxide synthase activity, in Chorioallantoic Membrane (PMID 29129240)
- [bisphenol A co-treated with [Betaine co-treated with Folic Acid co-treated with Choline co-treated with Vitamin B 12]] results in increased positive regulation of organ growth, in Placenta (PMID 29129240)
- [Betaine co-treated with Folic Acid co-treated with Choline co-treated with Vitamin B 12] results in increased positive regulation of superoxide dismutase activity, in Blood (PMID 29129240)
- [deoxynivalenol affects regulation of metabolic process] which results in increased abundance of Betaine, in Serum (PMID 35307453)
- [Betaine co-treated with Choline co-treated with Vitamin B 12 co-treated with Folic Acid] inhibits the reaction [bisphenol A results in decreased sucrose alpha-glucosidase activity], in Intestines, Jejunum (PMID 28445388)
- [Betaine co-treated with Glyphosate] results in increased superoxide dismutase activity, in Jejunum (PMID 36584959)
